Izumo1r
Organism: Mus musculus
Protein name: Sperm-egg fusion protein Juno

Ligands in cell-cell communication lists:
- Izumo1 (Izumo sperm-egg fusion protein 1): listed by CellTalkDB, ConnectomeDB2025; inferred from the human pair; PMID 27416963, 27309808, 30517645